Tyrosine metabolic pathway – highlighting the site of the enzyme defect observed in alkaptonuria and type 1 hereditary tyrosinaemia and the site of action of nitisinone
Assessment of the Effect of Once Daily Nitisinone Therapy on 24-h Urinary Metadrenalines and 5-Hydroxyindole Acetic Acid Excretion in Patients with Alkaptonuria After 4 Weeks of Treatment. A. S. Davison, et al. JIMD Rep. 2018;41:1-10. PMC6122050, F1

(a) Tyrosine metabolic pathway – highlighting the site of the enzyme defect observed in alkaptonuria and type 1 hereditary tyrosinaemia and the site of action of nitisinone. (b) Catecholamine metabolic pathway showing the formation of metadrenalines and (c) tryptophan metabolic pathway – highlighting the proposed site tyrosine inhibits tryptophan hydroxylase activity. TyH tyrosine hydroxylase, AADC aromatic acid decarboxylase, COMT catechol-O-methyl transferase, MAO monoamine oxidase, TrH tryptophan hydroxylase

Candidate Homo sapiens genes, from OCR of the figure and alias matching: PNMT, DBH, TRH
